Arsenic resistance (SEED subsystem)

Functional roles, each with the reactions it catalyses.

Arsenic efflux pump protein
  rxn05506: Arsenate [inside] <=> Arsenate [outside]
  rxn05507: Arsenite [inside] <=> Arsenite [outside]

Class: Virulence > Resistance to antibiotics and toxic compounds